Curated chemical-gene interactions, Comparative Toxicogenomics Database
Organism: Echinometra lucunter

Effects on cell and tissue processes:
- the compound results in decreased positive regulation of embryonic development, in Embryo, Nonmammalian (PMID 26616279)

Compound: verlukast (MeSH C059141)
